# RET
Organism: Homo sapiens
Modification: phosphorylation
Protein name: Proto-oncogene tyrosine-protein kinase receptor Ret

Substrates and sites (the sources may list a subunit or partner of the modifying enzyme):
1. AFAP1L2: Tyr54 [PhosphoSite, SIGNOR; PMID 19060924]
2. AKT1: Tyr315 [HPRD, KEA, PhosphoSite, SIGNOR; PMID 12600984, 15994200]
3. ATF4: Thr107 [PhosphoSite, SIGNOR; PMID 25795775]; Thr114 [PhosphoSite, SIGNOR; PMID 25795775]; Thr115 [PhosphoSite, SIGNOR; PMID 25795775]; Thr119 [PhosphoSite, SIGNOR; PMID 25795775]
4. DOK1: Tyr398 [HPRD, KEA, PhosphoSite, Sparser, phosphoELM; PMID 11551902, 16497976, 19901323, 10688886, 12087092, 15592455, 16094384, 16153436]
5. MAPK1: Tyr187 [BEL-Large-Corpus, HPRD, KEA, PhosphoSite, SIGNOR, phosphoELM; PMID 16153436, 16497976, 17016520, 17389395, 18452278, 18578522, 18669648, 18691976, 18707149, 19415658, 19651622, 19901323, 20068231, 11971971, 1378617, 15592455, 15935618, 15972258, 16094384, 91184134]
6. MAPK14: Thr180 [SIGNOR; PMID 17126298, 17548358, 7535770, 8622669]; Tyr182 [HPRD, KEA, PhosphoSite, SIGNOR, phosphoELM; PMID 16153436, 16497976, 17016520, 18088087, 18452278, 18669648, 18691976, 19651622, 19901323, 20068231, 10781613, 15592455, 15659558, 15674326, 15735649, 15972258, 16083285, 17081983, 7750576, 8622669, 17126298, 17548358, 7535770]
7. MAPK3: Tyr204 [BEL-Large-Corpus, HPRD, PhosphoSite, SIGNOR, phosphoELM; PMID 16153436]
8. MAPK8: Tyr185 [HPRD, KEA, PhosphoSite, phosphoELM; PMID 16153436, 18669648, 11062067, 15755722, 15911620, 9312068, 95141073]
9. MAPK9: Tyr185 [HPRD, KEA, PhosphoSite, phosphoELM; PMID 11062067, 15755722, 16153436]
10. PDPK1: Tyr9 [BEL-Large-Corpus, HPRD, KEA, PhosphoSite, REACH, SIGNOR, phosphoELM; PMID 11481331, 12738763, 15302935, 16314505, 15212693]
11. PIK3R1: Tyr203 [PhosphoSite]
12. PLCG1: Tyr783 [HPRD, KEA, PhosphoSite, phosphoELM; PMID 16497976, 1689310, 17016520, 17389395, 20068231, 7682059, 8657103, 8885868, 12601080, 16038803, 16126727, 16153436, 1708307]
13. PRKDC: Ser2056 [REACH, SIGNOR; PMID 26065416]
14. PTK2: Tyr576 [HPRD, KEA, PhosphoSite, REACH, RLIMS-P, Reactome, SIGNOR, Sparser, dbPTM; PMID 17016520, 17389395, 19664994, 20068231, 7529876, 9507031, 15561106, 16153436, 17570479, 10428489, 12876384, 15735019, 16533505, 17524482, 18400991, 18562041, 18679417, 18973762, 19208836, 19695571, 20515733, 20616959, 20655298, 20822514, 21454698, 21473875, 21776383, 21925517, 22006118, 23571270, 23716717, 24015220, 25226367, 25918719, 26079101, 26142360, 26403261, 26446601, 26833789, 26866924, 26923073, 27438371, 27803182, 27931517, 28202937, 28213315, 28427224, 28712848, 29556515, 29966311, 31105595, 31816600, 31991559, 32046329, 32582965, 32843133, 33413438, 33530373, 33920284, 34367939, 15951569, 17192257, 18083107, 19339212, 19369195, 19534553]; Tyr577 [HPRD, KEA, PhosphoSite, REACH, RLIMS-P, Reactome, SIGNOR, Sparser, dbPTM; PMID 20068231, 7529876, 9507031, 15598735, 16153436, 17570479, 10428489, 10973994, 15451029, 15735019, 17117420, 17620366, 18679417, 18814847, 19208836, 19695571, 20515733, 20616959, 21454698, 21776383, 21829547, 22353809, 23275294, 23571270, 24015220, 25226367, 25918719, 26403261, 26446601, 26833789, 26866924, 26923073, 27803182, 27931517, 28213315, 28427224, 28444899, 28712848, 29556515, 31991559, 32046329, 32582965, 32843133, 33413438, 33920284, 34367939, 12387730, 18083107, 19339212, 19369195, 19534553]; Tyr861 [PhosphoSite]; Tyr925 [PhosphoSite, SIGNOR; PMID 21454698]
15. RET: Tyr687 [BEL-Large-Corpus, HPRD, KEA, PhosphoSite, SIGNOR, phosphoELM; PMID 8621380, 11470823, 15212693]; Tyr806 [HPRD, KEA, PhosphoSite, RLIMS-P, SIGNOR, phosphoELM; PMID 14711813, 19029224]; Tyr809 [HPRD, KEA, PhosphoSite, SIGNOR, phosphoELM; PMID 14711813]; Tyr826 [BEL-Large-Corpus, HPRD, KEA, PhosphoSite, SIGNOR, phosphoELM; PMID 8621380, 11470823, 15212693]; Tyr900 [HPRD, KEA, PhosphoSite, SIGNOR, phosphoELM; PMID 14711813, 16928683]; Tyr905 [HPRD, KEA, Li2012, PhosphoSite, REACH, RLIMS-P, SIGNOR, phosphoELM; PMID 10445857, 14711813, 8621380, 11713247, 26595521]; Tyr981 [BEL-Large-Corpus, HPRD, KEA, Li2012, PhosphoSite, RLIMS-P, SIGNOR, phosphoELM; PMID 14711813, 14766744, 15212693]; Tyr1015 [HPRD, KEA, Li2012, PhosphoSite, RLIMS-P, SIGNOR, phosphoELM; PMID 8621380, 11470823, 11713247, 14981541, 11061555]; Tyr1029 [BEL-Large-Corpus, HPRD, KEA, PhosphoSite, SIGNOR, phosphoELM; PMID 8621380, 11470823, 14766744, 15212693]; Tyr1062 [BEL-Large-Corpus, HPRD, KEA, Li2012, PhosphoSite, RLIMS-P, SIGNOR, phosphoELM; PMID 11121408, 11470823, 11886862, 14711813, 14981541, 15588985, 15677445, 8621380, 11245446, 11520496, 15212693, 20629553, 20818435, 21070764, 27226544]; Tyr1090 [HPRD, KEA, PhosphoSite, SIGNOR, phosphoELM; PMID 14711813]; Tyr1096 [BEL-Large-Corpus, HPRD, KEA, Li2012, PhosphoSite, RLIMS-P, SIGNOR, phosphoELM; PMID 11470823, 11713247, 14711813, 15677445, 8621380, 15212693]
16. STAT1: Tyr701 [Li2012, REACH, SIGNOR; PMID 15297606, 27994058]; Ser727 [REACH, SIGNOR; PMID 27994058]
17. STAT3: Tyr705 [BEL-Large-Corpus, HPRD, KEA, PhosphoSite, REACH, Sparser, phosphoELM; PMID 10918587, 11294897, 11350938, 11429593, 11850821, 11940572, 12244095, 12576423, 12626508, 14551213, 15592455, 8272872, 8626374, 9083098, 9305919, 9566874, 9582023, 12637586, 15212693, 25047660]